Target: lymphocyte antigen 96
Class: protein
Family: Lymphocyte antigens
Genes: human LY96; mouse Ly96; rat Ly96

Ligands:
- neoceptin-3 (agonist, binding; human; PMID 26831104)
- L6H21 (inhibitor, inhibition, selective; pKd 4.5; human; PMID 26076332)